This illustration details the PI3K/AKT/mTORC1/HIF1A pathway, focusing on its regulatory role in glucose uptake through GLUT1 and GLUT4 transporters
Mechanisms of drug resistance in nutrient-depleted colorectal cancer cells: insights into lysosomal and mitochondrial drug sequestration. Serra Gülse Köse, et al. Biol Open. 2024 Oct 15;13(10). PMC11554266, F3

This illustration details the PI3K/AKT/mTORC1/HIF1α pathway, focusing on its regulatory role in glucose uptake through GLUT1 and GLUT4 transporters. Activation of the EGFR receptor triggers PI3K signaling, leading to the phosphorylation of AKT via PDK1. AKT activation promotes downstream signaling such as mTORC1 and the stabilization of HIF1α, which regulates the expression of GLUT1 and GLUT4 transporters. These transporters facilitate glucose uptake to meet the energy demands of cancer cells, further enhancing glycolytic metabolism. Dysregulation of this pathway is associated with CRC, where aberrant mTORC1 signaling and HIF1α stabilization contribute to tumor growth and metastasis through enhanced glucose uptake and metabolic reprogramming. The figure was generated by using BioRender.com

Possible Homo sapiens genes, matched automatically to the figure's text: EGFR, PDK1, HIF1A
